MNXR168011: L-serine-phosphatidylethanolamine phosphatidyltransferase

Reaction: ethanolamine + 1-hexadecanoyl-2-(9Z-octadecenoyl)-sn-glycero-3-phospho-L-serine = 1-hexadecanoyl-2-(9Z-octadecenoyl)-sn-glycero-3-phosphoethanolamine + L-serine
Mass and charge balanced.
Compounds:
- ethanolamine (MNXM218; chebi:57603), C2H8NO, charge 1, SMILES [NH3+]CCO
- 1-hexadecanoyl-2-(9Z-octadecenoyl)-sn-glycero-3-phospho-L-serine (MNXM734082; chebi:75029), C40H75NO10P, charge -1, SMILES CCCCCCCC/C=C\CCCCCCCC(=O)O[C@H](COC(=O)CCCCCCCCCCCCCCC)COP(=O)([O-])OC[C@H]([NH3+])C(=O)[O-]
- 1-hexadecanoyl-2-(9Z-octadecenoyl)-sn-glycero-3-phosphoethanolamine (MNXM734218; chebi:73007), C39H76NO8P, charge 0, SMILES CCCCCCCC/C=C\CCCCCCCC(=O)O[C@H](COC(=O)CCCCCCCCCCCCCCC)COP(=O)([O-])OCC[NH3+]
- L-serine (MNXM737787; chebi:33384), C3H7NO3, charge 0, SMILES [NH3+][C@@H](CO)C(=O)[O-]
EC numbers: 2.7.8.29 (L-serine-phosphatidylethanolamine phosphatidyltransferase)

The same reaction in each source database:
- Rhea 41484: 1-hexadecanoyl-2-(9Z-octadecenoyl)-sn-glycero-3-phosphoethanolamine + L-serine = 1-hexadecanoyl-2-(9Z-octadecenoyl)-sn-glycero-3-phospho-L-serine + ethanolamine
- ModelSEED rxn23677 (L-serine-phosphatidylethanolamine phosphatidyltransferase; L-1-phosphatidylethanolamine:L-serine phosphatidyltransferase; PTDSS2 (gene name); RXN-1382.c.metaexp.CPD-8283_CPD-8332; phosphatidylserine synthase 2; serine-exchange enzyme II): L-Serine + 1-Hexadecanoyl-2-(9Z-octadecenoyl)-sn-glycero-3-phosphoethanolamine = Aminoethanol + 1-Hexadecanoyl-2-(9Z-octadecenoyl)-sn-glycero-3-phosphoserine
- ModelSEED rxn37196 (L-serine-phosphatidylethanolamine phosphatidyltransferase; L-1-phosphatidylethanolamine:L-serine phosphatidyltransferase; PTDSS2 (gene name); RXN-1382.e.metaexp.CPD-8283_CPD-8332; phosphatidylserine synthase 2; serine-exchange enzyme II): L-Serine + 1-Hexadecanoyl-2-(9Z-octadecenoyl)-sn-glycero-3-phosphoethanolamine = Aminoethanol + 1-Hexadecanoyl-2-(9Z-octadecenoyl)-sn-glycero-3-phosphoserine
